ACSF3, acyl-CoA synthetase family member 3 (Homo sapiens)
=========================================================

Lipid-related gene in the LIPID MAPS Proteome Database (LMP006785). Gene ID 197322. UniProt Q4G176, F5H5A1.

Synonyms: -
Map Location: 16q24.3
EC Number: 6.2.1.-
Summary: This gene encodes a member of the acyl-CoA synthetase family of enzymes that activate fatty acids by catalyzing the formation of a thioester linkage between fatty acids and coenzyme A. The encoded protein is localized to mitochondria, has high specificity for malonate and methylmalonate and possesses malonyl-CoA synthetase activity. Mutations in this gene are a cause of combined malonic and methylmalonic aciduria. Alternatively spliced transcript variants have been observed for this gene. [provided by RefSeq, Sep 2013]
Disease: Combined malonic and methylmalonic aciduria (CMAMMA) [MIM
Function: Catalyzes the initial reaction in intramitochondrial fatty acid synthesis, by activating malonate and methylmalonate, but not acetate, into their respective CoA thioester. May have some preference toward very-long-chain substrates.
Similarity: Belongs to the ATP-dependent AMP-binding enzyme family.
Subcellular Location: Mitochondrion .
GO function: ATP binding (IEA); acid-thiol ligase activity (IDA); malonyl-CoA synthetase activity (IDA)
GO process: fatty acid biosynthetic process (IDA); fatty acid metabolic process (IDA); malonate catabolic process (IDA)
GO component: mitochondrion (IDA)
Domains: AMP-binding enzyme C-terminal domain; AMP-binding, conserved site; AMP-dependent synthetase/ligase